Gaa: innate immunity interactions
Curated in InnateDB. Organism: Mus musculus.

Complex of 3 interactors (physical association; Gaa dna). chromatin immunoprecipitation assay, hepatoma cell line, PMID 14521963